Pathway figure: Rethinking Sesquiterpenoids: A Widespread Hormone in Animals
Paper: Rethinking Sesquiterpenoids: A Widespread Hormone in Animals. Wai Lok So, et al. Int J Mol Sci. 2022 Jun;23(11):5998. PMC9181382, F1

Caption: JH signaling pathway.Schematic diagram showing the cellular response upon JH stimulation, summarized from the previous literature. JH binds to its intracellular receptor Methoprene-tolerant (Met) and the complex is transported into the nucleus, mediated by heat shock protein 83 (Hsp83). Steroid receptor coactivator (SRC) then forms a heterodimer with the JH-Met to form an active complex to regulate the transcription of target genes. A putative transmembrane receptor (labeled in pale green with a dotted line) is hypothesized from previous studies, which demonstrated an activated intracellular RTK-signaling pathway (phospholipase C (PLC), phosphatidylinositol biphosphatein (PIP2), diacylglycerol (DAG), inositol trisphosphate (IP3), and Ca2+/calmodulin-dependent protein kinase II (CaMKII)) in JH-stimulating cells.
